Pathway figure: Conserved and species-specific regulatory network controlling citrate and malate accumulation in fruits
Paper: Molecular orchestration of malate and citrate metabolism: regulatory networks governing organic acid dynamics and fruit quality attributes. Bei-Ling Fu, et al. Hortic Res. 2026 Feb;13(2). PMC12903474, F2

Caption: Conserved and species-specific regulatory network controlling citrate and malate accumulation in fruits. Transcription factors including WRKY, bHLH, NAC, and MYB directly regulate genes in citrate and malate metabolism. Arrows indicate activations, while ⊥ indicates repression. Bold arrows indicate this regulatory pathway has been investigated in different species
